MNXR186405: PtlI

Reaction: 2 H(+) + 2 Reduced-ferredoxins + pentalen-13-ol + O2 = 2 Oxidized-ferredoxins + pentalen-13-al + 2 H2O
Mass and charge balanced.
Compounds:
- H(+) (MNXM1; mnx:PROTON), H, charge 1, SMILES [H+]
- Reduced-ferredoxins (MNXM681091; seedM:cpd28082), Fe2S2*8, charge 5, SMILES [*][*][Fe+2]1([*][*])S[Fe+3]([*][*])([*][*])S1
- pentalen-13-ol (MNXM733311; chebi:63243), C15H24O, charge 0, SMILES C[C@@H]1CC[C@H]2C(CO)=C[C@@H]3CC(C)(C)C[C@@]132
- O2 (MNXM735438; chebi:15379), O2, charge 0, SMILES O=O
- Oxidized-ferredoxins (MNXM588581; seedM:cpd27757), Fe2S2*8, charge 6, SMILES [*][*][Fe+3]1([*][*])S[Fe+3]([*][*])([*][*])S1
- pentalen-13-al (MNXM733307; chebi:63244), C15H22O, charge 0, SMILES C[C@@H]1CC[C@H]2C(C=O)=C[C@@H]3CC(C)(C)C[C@@]132
- H2O (WATER; mnx:WATER), H2O, charge 0, SMILES [H]O[H]

The same reaction in each source database:
- ModelSEED rxn45625 (PtlI): O2 + 2 H+ + Pentalen-13-ol + 2 Reduced-ferredoxins = 2 H2O + Pentalen-13-al + 2 Oxidized-ferredoxins
